Pathway: polypeptide chain elongation
Organism: Helicobacter hepaticus (strain ATCC 51449 / 3B1)

Class: Protein biosynthesis

Member: Elongation factor P, gene efp (HH_0108), UniProt Q7VJY4
  Location: Cytoplasm
  Function: Involved in peptide bond synthesis. Stimulates efficient translation and peptide-bond synthesis on native or reconstituted 70S ribosomes in vitro. Probably functions indirectly by altering the affinity of the ribosome for aminoacyl-tRNA, thus increasing their reactivity as acceptors for peptidyl transferase.
  Evidence for the pathway: by sequence model
